rhabduscin biosynthesis (MetaCyc pathway; reactions matched in BKMS-react)

1. (2S)-3-(4-hydroxyphenyl)-2-isocyanopropanoate + 2-oxoglutarate + O2 = 4-[(E)-2-isocyanoethenyl]phenol + succinate + 2 CO2 + H2O
   enzyme: L-tyrosine isonitrile desaturase/decarboxylase (EC 1.14.20.10)
   note: natural substrates
   ids: MetaCyc RXN-19266; BRENDA BR52404
2. L-tyrosine + D-ribulose 5-phosphate = (2S)-3-(4-hydroxyphenyl)-2-isocyanopropanoate + hydroxyacetone + formaldehyde + phosphate + H2O
   enzyme: L-tyrosine isonitrile synthase (EC 4.1.99.24)
   note: natural substrates
   ids: MetaCyc RXN-19261; BRENDA BR52463
3. UDP-4-acetamido-4,6-dideoxy-alpha-L-galactose + 4-[(E)-2-isocyanoethenyl]phenol = rhabduscin + UDP + H+
   enzyme:  (EC 2.4.1)
   note: natural substrates
   ids: MetaCyc RXN-19293
Gene names in square brackets are Swiss-Prot proteins with that EC number.